EC 6.3.2.2: glutamate-cysteine ligase (BRENDA) (part 7 of 12)
Reaction: ATP + L-glutamate + L-cysteine = ADP + phosphate + gamma-L-glutamyl-L-cysteine
Function in Mus musculus: physiological function (mice lacking the glutamate-cysteine ligase modifier subunit show an increase in myocardial ischaemia-reperfusion injury and apoptosis in ischaemic myocardium. A decrease in mitochondrial glutathione levels in ischaemic myocardium is more pronounced in mice lacking the glutamate-cysteine ligase modifier subunit than in control. The ESR signal intensity of the dimethyl-1-pyrroline-N-oxide-hydroxyl radical adducts in ischaemic myocardium is higher in mice lacking the glutamate-cysteine ligase modifier subunit than in control. Hypoxia-reoxygenation induces greater mitochondrial damage in cultured cardiomyocytes from mice lacking the glutamate-cysteine ligase modifier subunit) [Kobayashi 2010]; malfunction (using GCLC knockout murine embryonic fibroblasts, addition of cysteine to catalytic subunit GCLC null cells results in a marked decrease in regulatory subunit GCLM mRNA levels despite the absence of GSH) [Sikalidis 2014]; physiological function (expression of both glutamate-cysteine ligase catalytic and modifier subunit is mediated by the GCN2/ATF4 stress response pathway. Regulation of modifier subunit GCLM expression may be mediated by changes in the abundance of mRNA stabilizing or destabilizing proteins. Upregulation of GCLM levels in response to low cysteine levels may serve to protect the cell in the face of a future stress requiring GSH as an antioxidant or conjugating/detoxifying agent) [Sikalidis 2014]; malfunction (erythrocytes from gclm-/- mice show greatly reduced intracellular glutathione. Prolonged incubation results in complete lysis of gclm-/- erythrocytes, which can be reversed by exogenous delivery of the antioxidant Trolox. Phenylhydrazine-induced oxidative stress in glcm-/- causes dramatically increased hemolysis, markedly larger accumulations of injured erythrocytes in the spleen, erythrocyte-derived pigment hemosiderin in kidney tubules, and diminished kidney function compared to wild-type mice, phenotype, overview. Regulatory subunit GCLM-deficient erythrocytes are more prone to Ca2+-dependent suicidal cell death ex vivo. Without additional oxidative stress, the mutant animals are able to survive by slightly ramping up their generation of new erythrocytes) [Foeller 2013]; physiological function (the enzyme is rate-limiting for glutathione synthesis) [Foeller 2013]; metabolism (certain carotenoids induce the Gcl mRNA expression in RAW264 cells and subsequently the GCL protein expression, which concomitantly enhances the intracellular GSH level, in a JNK pathway-related manner) [Akaboshi 2014]
Function in Mus musculus: physiological function (glutathione (GSH) is synthesized by a two-step enzyme reaction. In the first step, L-cysteine is ligated to the gamma carboxyl group of L-glutamic acid by glutamate-cysteine-ligase (GCL, EC 6.3.2.2), and in the second step L-glycine is bound to gamma-glutamylcysteine by glutathione synthase (EC 6.3.2.3). The first step is the ratelimiting step. Compared with the holoenzyme, the catalytic GCLc monomer shows lower enzymatic activity but higher sensitivity to feedback inhibition by GSH. Involvement of GCL activity in the increase in the intracellular GSH level induced by beta-carotene) [Akaboshi 2014]
Expression in Mus musculus: up-regulated (As3+ coordinately upregulates GCL catalytic subunit and GCL modifier subunit mRNA levels resulting in increased GCL subunit protein expression, holoenzyme formation, and activity. As3+ increases the rate of transcription of both the GCL catalytic subunit and GCL modifier subunit genes and induces the posttranscriptional stabilization of GCL modifier subunit mRNA. The antioxidant N-acetylcysteine abolishes As3+-induced GCL catalytic subunit expression and attenuates induction of GCL modifier subunit. As3+ induction of GCL catalytic subunit and GCL modifier subunit is also differentially regulated by the MAPK signaling pathways and occurs independent of the Nrf1/2 transcription factors) [Thompson 2009]; up-regulated (kaempferol protects cells against cisplatin-induced apoptosis in a dose-dependent manner in HEI-OC1 cells. Kaempferol increases the cellular level of glutathione and the expression of GCL catalytic subunit time-dependently. siRNA directed against GCL catalytic subunit blocks the increase of glutathione level by kaempferol and the protective effect of kaempferol against cisplatin-induced cell death) [Gao 2010]; down-regulated (actinomycin D and cycloheximide suppress enzyme expression. Using GCLC knockout murine embryonic fibroblasts, addition of cysteine to catalytic subunit GCLC null cells results in a marked decrease in regulatory subunit GCLM mRNA levels despite the absence of GSH. Addition of GSH similarly reduces GCLM mRNA abundance) [Sikalidis 2014]; up-regulated (both the glutamate-cysteine ligase catalytic (GCLC) and modifier (GCLM) subunit mRNA levels are upregulated in response to a lack of cysteine or other essential amino acids, independent of GSH levels. The upregulation does not occur in MEFs lacking GCN2, i.e. general control non-derepressible 2, also known as eIF2a kinase 4, or in cells expressing mutant eIF2alpha lacking the eIF2alpha kinase Ser51 phosphorylation site, indicating that expression of both GCLC and GCLM is mediated by the GCN2/ATF4 stress response pathway) [Sikalidis 2014]; up-regulated (enzyme induction in macrophages by beta-carotene or beta-cryptoxanthin. Both the protein and mRNA expression of GCL increases in a beta-carotene concentration-dependent manner. Buthionine sulfoximine, a GCL inhibitor, abolishes the beta-carotene-induced GSH increase without affecting the beta-carotene-induced GCL protein expression. Both cycloheximide, a translation inhibitor, and actinomycin D, a transcription inhibitor, completely suppressed the beta-carotene-induced GCL protein expression and the concomitant GSH increase. Similarly to beta-carotene, beta-cryptoxanthin upregulates the GCL protein expression, but lutein does not. The c-Jun N-terminal kinase (JNK) inhibitor, SP600125, suppresses the beta-carotene-induced GSH increase, whereas a p38 mitogen-activated protein kinase inhibitor or an extracellular signal-regulated kinase 1/2 inhibitor do not. The JNK inhibitor also suppresses the beta-carotene-induced GCL protein expression and consistently beta-carotene induced JNK phosphorylation) [Akaboshi 2014]
Localisation in Mus musculus: cytosol (exclusively) [Griffith 1999]; cytosol [Franklin 2008]; membrane [Franklin 2008]; mitochondrion [Franklin 2008]; while GCLC and GCLM are generally considered to be cytosolic proteins there is evidence that they may exhibit altered subcellular localization in certain circumstances [Franklin 2008]
Source tissue in Mus musculus: kidney [Reid 1997, Griffith 1999, Wu 2008]; liver [Griffith 1999, Toroser 2005, Chen 2005, Yang 2007, Wu 2008, Franklin 2008, Shinohara 2010]; macrophage [Griffith 1999, Bea 2008, Akaboshi 2014]; brain [Kang 1999, Toroser 2005, Chen 2005, Wu 2008]; brain cortex [Kang 1999]; cerebellum [Kang 1999, Toroser 2006]; hippocampus [Kang 1999, Toroser 2006]; correlating regional-specific expression and activity pattern, levels of heavy and light subunit are similar, distribution in brain [Kang 1999]; neostriatum (lower levels) [Kang 1999]; lung [Toroser 2005, Chen 2005]; in most tissues the modifier subunit GCLM is limiting, suggesting that an increase in GCLM alone would increase gamma-glutamylcysteine synthesis [Toroser 2005, Chen 2005]; placenta (catalytic subunit GCLc and modifier subunit GCLm are differently regulated during development in the placenta and the yolk sac. GCLm mRNA is constant throughout development, GCLc mRNA increases at gd 18 in both the placenta and the yolk sac. In the placenta the increase is localized to the spongiotrophoblast layer. GCLc protein level does not increase in parallel with the mRNA. The localization of GCLc mRNA and protein in mouse placenta is different, with the mRNA concentrated in the spongiotrophoblast and the protein in the labyrinth) [Diaz 2004]; yolk sac (catalytic subunit GCLc andmodifier subunit GCLm are differently regulated during development in the placenta and the yolk sac. GCLm mRNA is constant throughout development, GCLc mRNA increases at gd 18 in both the placenta and the yolk sac) [Diaz 2004]; brain stem [Toroser 2006]; heart [Toroser 2006, Wu 2008]; neostriatum [Toroser 2006]; temporal lobe [Toroser 2006]; liver (male transgenic mice induced to overexpress glutamate-cysteine ligase exhibit resistance to acetaminophen-induced liver injury when compared with acetaminophen-treated male mice carrying, but not expressing glutamate-cysteine ligase transgenes, or to female glutamatecysteine ligase transgenic mice) [Botta 2006]; cochlea (acoustic overstimulation facilitates the expression of glutamate-cysteine ligase catalytic subunit probably through enhanced DNA binding of activator protein-1 and/or NF-kappaB in the murine cochlea) [Nagashima 2007]; RAW-264.7 cell [Bea 2008, Akaboshi 2014]; hepatocyte [Franklin 2008, Thompson 2009, Shinohara 2010]; primary cell [Shinohara 2010]; HEI-OC1 cell (auditory cell) [Gao 2010]; Hep-G2/C3A cell [Sikalidis 2014]; erythrocyte [Foeller 2013]
Post-translational modification in Mus musculus: phosphoprotein (the enzyme exists in vivo as a mixture of phosphorylated and dephosphorylated forms) [Toroser 2006]; lipoprotein (myristoylation is responsible for regulation of GCL subunit subcellular localization to membranes and mitochondria, overview) [Franklin 2008]; post-translational modifications of GCLC, e.g. phosphorylation, myristoylation, caspase-mediated cleavage, have modest effects on GCL activity [Franklin 2008]; phosphoprotein (phosphorylation plays an important role in regulating GCL activity in vivo, phosphorylation of GCLC occurs on serine and threonine residues in vitro and the phosphorylation sites are likely identical for all three kinases protein kinase C, PKC, cAMP-dependent protein kinase, PKA, or Ca2+-calmodulin-dependent protein kinase II, CMKII) [Franklin 2008]; proteolytic modification (caspase-mediated cleavage of GCLC, overview) [Franklin 2008]; 4-hydroxy-2-nonenal alters GCL holoenzyme formation and activity via direct posttranslational modification of the GCL subunits in vitro. 4-Hydroxy-2-nonenal directly modifies Cys553 of catalytic subunit GCLC and Cys35 of modulatory subunit GCLM in vitro, which significantly increases monomeric GCLC enzymatic activity, but reduces GCL holoenzyme activity and formation of the GCL holoenzymecomplex [Backos 2011]
Variants in Mus musculus: C248A/C249A (mutant enzyme shows the same strength of binding to regulatory subunit (GCLM) as does wild-type GCLC, yet the catalytic activity is dramatically decreased) [Yang 2007]; deletion analysis indicats that most regions, except a portion of the C-terminal region of catalytic subunit (GCLC) and a portion of the N-terminal region of regulatory subunit (GCLM), are required for the interaction to occur [Yang 2007]; P158L (mutant enzyme shows the same strength of binding to regulatory subunit (GCLM) as does wild-type GCLC, yet the catalytic activity is dramatically decreased) [Yang 2007]; transgenic mice that conditionally overexpress GCL subunits are protected from acetaminophen induced liver injury. Gclm null mice exhibit low GSH levels and enhanced sensitivity to acetaminophen. When Gclm expression and GCL activity are restored in Gclm conditional transgenic X Gclm null mice, they become resistant to APAP-induced liver damage. Construction of transgenic mouse models of inducible GCL subunit expression in the liver, overview [Botta 2008]; construction of Gclc and Gclm transgenic mice designed to conditionally overexpress GCL in the liver, conditional Gcl transgene expression in these mice promotes resistance to acetaminophen-induced liver injury [Franklin 2008]; E103A (transduction of Hepa-1c1c7 cells with a catalytically inactive GCL catalytic subunit E103A mutant decreases cellular GCL activity in a dose-dependent manner) [Backos 2010]; a protein transduction approach whereby recombinant GCL protein can be rapidly and directly transferred into cells when coupled to the HIV TAT protein transduction domain. The TAT-GCL fusion proteins are capable of heterodimerization and formation of functional GCL holoenzyme in vitro. Exposure of Hepa-1c1c7 cells to the TAT-GCL fusion proteins results in the time- and dose-dependent transduction of both GCL subunits and increased cellular GCL activity and glutathione levels. A heterodimerization-competent, enzymatically deficient GCLC-TAT mutant was also generated in an attempt to create a dominant-negative suppressor of GCL [Backos 2010]
Subunits in Mus musculus: x * 73000, calculation from nucleotide sequence [Reid 1997]; dimer (1 * 72700, heavy catalytic subunit, + 1 * 30500, light regulatory subunit, SDS-PAGE) [Griffith 1999]; quarternary structure [Griffith 1999]; quaternary structure [Griffith 1999]; dimer (1 * 73000, about, catalytic subunit, + 1 * 31000, about, regulatory subunit, SDS-PAGE) [Wild 2000]; the holoenzyme consists of a heavy catalytic and a light regulatory subunit, i.e. gamma-GCSh and gamma-GCSl [Wild 2000]; the dimeric enzyme is composed of a heavy, catalytic subunit and a light, regulatory subunit [Kang 1999]; reaction is catalyzed by the catalytic subunit GCLC or by the holoenzyme (GCLholo), which comprises GCLC and the modifier subunit GCLM. GCLM decreases the Km for ATP by about 6fold and decreases the Km-value for glutamate and increases the Ki-value for feedback inhibition by GSH. GCLM increases by 4.4fold the turnover number for gamma-glutamylcysteine synthesis [Toroser 2005, Chen 2005]; dimer (heterodimer, comprising a catalytic subunit (GCLC) and a regulatory subunit (GCLM). GCLC alone can catalyze the formation of L-gamma-glutamyl-L-cysteine, its binding with GCLM enhances the enzyme activity by lowering the Km for glutamate and ATP, and increasing the Ki for GSH inhibition) [Yang 2007]; dimer (heterodimer consisting of catalytic and modifier subunits GCLC and GCLM) [Bea 2008]; dimer (GCL is composed of catalytic GCLC and modifier GCLM subunits) [Botta 2008]; dimer (1 * 73000, about, GCLC, + 1 * 31000, about, GCLM) [Franklin 2008]; GCL is a heterodimeric protein composed of catalytic GCLC and modifier GCLM subunits that are expressed from different genes, the catalytic subunit GCLC contains the active site responsible for the ATP-dependent bond formation between the amino group of cysteine and the gamma-carboxyl group of glutamate, the modifier subunit GCLM through direct interaction with GCLC acts to increase the catalytic efficiency of GCLC. GCL subunit protein structures, overview. GCLM is quite sensitive to aggregation in vitro in the absence of GCLC [Franklin 2008]; the enzyme consists of a catalytic (GCLC) and a modifier (GCLM) subunit [Sikalidis 2014]; heterodimer (glutamate-cysteine ligase consists of a catalytic subunit (GCLC) and a modifier subunit (GCLM)) [Foeller 2013]; heterodimer (glutamate-cysteine ligase (GCL) is a heterodimer enzyme composed of a catalytic subunit (GCLC) and a modulator subunit (GCLM)) [Akaboshi 2014]
Molecular weight in Mus musculus: 73000 Da (x * 73000, calculation from nucleotide sequence) [Reid 1997]; 30500 Da (1 * 72700, heavy catalytic subunit, + 1 * 30500, light regulatory subunit, SDS-PAGE) [Griffith 1999]; 72700 Da (1 * 72700, heavy catalytic subunit, + 1 * 30500, light regulatory subunit, SDS-PAGE) [Griffith 1999]; 31000 Da (1 * 73000, about, catalytic subunit, + 1 * 31000, about, regulatory subunit, SDS-PAGE) [Wild 2000]; 73000 Da (1 * 73000, about, catalytic subunit, + 1 * 31000, about, regulatory subunit, SDS-PAGE) [Wild 2000]; 31000 Da (1 * 73000, about, GCLC, + 1 * 31000, about, GCLM) [Franklin 2008]; 73000 Da (1 * 73000, about, GCLC, + 1 * 31000, about, GCLM) [Franklin 2008]
pH optimum in Mus musculus: 8 (assay at) [Kang 1999]
Temperature optimum in Mus musculus: 37 °C (assay at) [Kang 1999]
Stability in Mus musculus: enzyme is inactivated by freezing [Griffith 1999]; inactivated by freezing [Griffith 1999]
Cloning in Mus musculus: cloning and sequencing of the cDNA encoding the catalytic subunit [Reid 1997]; DNA sequence determination and analysis, mapping to chromosome 9, band D-E, heavy and light subunits [Griffith 1999]; the 2 subunits are encoded by 2 different genes and are located on chromosomes 9D-E and 3HI-3, genetic regulation involving AP-1, constitutive expression, overview [Wild 2000]; Hepa-1 cells transfected with GCLC (catalytic subunit) and GCLM (modifier subunit) expression vectors [Botta 2004]; generation of C57Bl/6 mice that conditionally overexpress glutamate-cysteine ligase [Botta 2006]; genes gclC and gclM, DNA and amino acid sequence determination and analysis [Bea 2008]; genes gclC and gclM, genotyping and expression analysis [Botta 2008]; both regulatory subunit GCLM and catalytic subunit GCLC [Backos 2011]; genes gclc and gclm, encoding the two different subunits, the different genes are located on separate chromosomes, quantitative RT-PCR enzyme expression analysis [Akaboshi 2014]
Purification in Mus musculus: recombinant His-tagged enzyme [Yang 2007]
Application in Mus musculus: medicine (mice lacking the glutamate-cysteine ligase modifier subunit are susceptible to myocardial ischaemia-reperfusion injury partly through an increased vulnerability of mitochondria to oxidative damage owing to mitochondrial glutathione reduction) [Kobayashi 2010]; medicine (activation of glycogen synthase kinase 3beta is a key mediator of the initial phase of acetaminophen-induced liver injury through modulating GCL and Mcl-1 degradation, as well as JNK activation in liver. The silencing of glycogen synthase kinase 3beta decreases the loss of hepatic GCL, and promotes greater GSH recovery in liver following acetaminophen treatment) [Shinohara 2010]; biotechnology (a protein transduction approach whereby recombinant GCL protein can be rapidly and directly transferred into cells when coupled to the HIV TAT protein transduction domain. The TAT-GCL fusion proteins are capable of heterodimerization and formation of functional GCL holoenzyme in vitro. Exposure of Hepa-1c1c7 cells to the TAT-GCL fusion proteins results in the time- and dose-dependent transduction of both GCL subunits and increased cellular GCL activity and glutathione levels. A heterodimerization-competent, enzymatically deficient GCLC-TAT mutant was also generated in an attempt to create a dominant-negative suppressor of GCL) [Backos 2010]
Names used in Mus musculus: gamma-GCS [Griffith 1999]; gamma-Glutamylcysteine synthetase [Griffith 1999, Wild 2000, Kang 1999]; GCS [Wild 2000, Kang 1999]; GLCL [Wild 2000]; GCL [Toroser 2005, Botta 2004, Chen 2005, Bea 2008, Botta 2008, Wu 2008, Franklin 2008, Backos 2011, Sikalidis 2014, Akaboshi 2014]; glutamate cysteine ligase [Toroser 2005, Chen 2005, Bea 2008, Botta 2008, Wu 2008, Franklin 2008]; glutamate-cysteine ligase [Botta 2004]; GCLC [Backos 2011]; GCLM [Backos 2011]; gamma-glutamylcysteine synthase [Akaboshi 2014]; glutamate-cysteine-ligase [Akaboshi 2014]

Protein in Trypanosoma brucei: studied in [Lueder 1996, Abbott 2002, Brekken 1998, Abbott 2001]; GCS (Q26820) [Griffith 1999]
Reaction and mechanism in Trypanosoma brucei: ATP + L-glutamate + L-cysteine = ADP + phosphate + gamma-L-glutamyl-L-cysteine (rapid equilibrium random ter-reactant mechanism, substrate binding modeling, active site model) [Abbott 2002]; ATP + L-glutamate + L-cysteine = ADP + phosphate + gamma-L-glutamyl-L-cysteine (rapid equilibrium random ter-reactant mechanism, substrate binding modeling, Cys319 is an active site cysteine not essential for activity) [Brekken 1998]; ATP + L-glutamate + L-cysteine = ADP + phosphate + gamma-L-glutamyl-L-cysteine (reaction and kinetic mechanism, modeling) [Brekken 1998]; ATP + L-glutamate + L-cysteine = ADP + phosphate + gamma-L-glutamyl-L-cysteine (reaction mechanism via phosphorylated glutamate intermediate) [Abbott 2001]
Natural substrates and products in Trypanosoma brucei: ATP + L-Glu + L-Cys -> ? (enzyme catalyzes the first committed step in the biosynthesis of trypanothione, i.e. diglutathionylspermidine) [Lueder 1996]; ATP + L-Glu + L-Cys => ADP + phosphate + gamma-L-Glu-L-Cys (rate limiting and first step in glutathione biosynthesis, GSH metabolism, overview) [Griffith 1999]; most of the GSH produced in this pathway is converted to trypanothione [Griffith 1999]; ATP + L-Glu + L-Cys <=> ADP + phosphate + gamma-L-Glu-L-Cys (first step in the de novo biosynthesis of the tripeptide glutathione) [Abbott 2002]; ATP + L-Glu + L-Cys -> ADP + phosphate + gamma-L-Glu-L-Cys (first step in the biosynthesis of trypanothione via GSH) [Brekken 1998]; ATP + L-Glu + L-Cys => ADP + phosphate + gamma-L-Glu-L-Cys (rate limiting and first step in glutathione biosynthesis) [Abbott 2001]
Substrates and products in Trypanosoma brucei: ATP + L-Glu + L-2-aminobutanoate -> ADP + phosphate + gamma-L-Glu-2-aminobutanoate [Lueder 1996]; ATP + L-Glu + L-Cys -> ADP + phosphate + gamma-L-Glu-L-Cys [Lueder 1996, Brekken 1998, Abbott 2001]; ATP + L-Glu + L-Cys => ADP + phosphate + gamma-L-Glu-L-Cys [Griffith 1999]; ATP + L-Glu + gamma-aminobutyrate <=> ADP + phosphate + gamma-L-Glu-gamma-aminobutyrate (mutant R366A) [Abbott 2002]; ATP + L-Glu + L-alpha-aminobutyrate <=> ADP + phosphate + gamma-L-Glu-L-alpha-aminobutyrate [Abbott 2002]; ATP + L-Glu + L-Cys <=> ADP + phosphate + gamma-L-Glu-L-Cys [Abbott 2002]; ATP + L-Glu + L-2-aminobutyrate -> ADP + phosphate + gamma-L-Glu-2-aminobutyrate [Brekken 1998]; ATP + L-Glu + L-alpha-aminobutyrate -> ADP + phosphate + gamma-L-Glu-L-alpha-aminobutyrate [Brekken 1998]; binding of ATP to the enzyme increases the binding affinity for L-Glu by 18fold, while binding of L-Glu or L-alpha-aminobutyrate decreases the affinity for binding of the other by 6fold [Brekken 1998]; ATP + L-Glu + L-alpha-aminobutyrate => ADP + phosphate + gamma-L-Glu-L-alpha-aminobutyrate [Abbott 2001]; ATP + L-glutamate + L-cysteine -> ADP + phosphate + gamma-L-glutamyl-L-cysteine (ATP in form of MnATP2-) [Abbott 2001]; ATP + L-glutamate + L-cysteine -> ADP + phosphate + gamma-L-glutamyl-L-cysteine (ATP in form of MgATP2-) [Abbott 2001]
Cofactors in Trypanosoma brucei: ATP [Griffith 1999, Brekken 1998]; ATP (dependent on) [Abbott 2002]; ATP (binding of L-Glu to the enzyme increases the binding affinity for ATP by 18fold) [Brekken 1998]; ATP (associated with Mg2+ binding at the second n2 metal binding site) [Abbott 2001]
Metals and ions in Trypanosoma brucei: Mg2+ (Mg2+ or Mn2+ are required) [Abbott 2002]; Mn2+ (Mg2+ or Mn2+ are required) [Abbott 2002]; Mg2+ [Brekken 1998]; Mg2+ (required, bound as MgATP2-, the metal ion specificity is determined by the second binding site n2 which also is involved in ATP binding, located in the active site and formed by 3 conserved residues Glu53, Gln321, and Glu489, Mg2+ can partly be substituted by Mn2+) [Abbott 2001]; Mn2+ (can partly substitute for Mg2+) [Abbott 2001]; the first metal binding site n1 binds free metal ions and is composed of 3 conserved residues Glu55, Glu93, and Glu100, n1 also is involved in positioning of L-glutamate for the reaction, located in the active site [Abbott 2001]
Inhibitors (-) in Trypanosoma brucei: cystamine [Lueder 1996]; glutathione (GSH) [Lueder 1996]; GSH (feedback inhibition) [Griffith 1999]; ATP (substrate inhibition of mutant R179A, when only one other substrate is saturating) [Abbott 2002]; GSH (competitive) [Abbott 2002]; L-alpha-aminobutyrate (substrate inhibition of mutant R179A, when only one other substrate is saturating) [Abbott 2002]; L-buthionine-S-sulfoximine (irrversible inactivation, no inhibition of mutant R366A) [Abbott 2002]; cystamine (irreversible inactivation of the wild-type enzyme, loss of 75% activity within 10 min at 0.01 mM, binds to active site Cys319 and in this way blocks the binding of substrate to the enzyme, no inhibition of the mutant C319A enzyme) [Brekken 1998]; cysteamine (wild-type enzyme is inhibited by 75% at 0.01 mM after 10 min, complete irreversible inhibition at 10 mM, the mutant C319Ais completely resistant to cysteamine) [Brekken 1998]
Ki in Trypanosoma brucei: 1.1 mM for GSH [Griffith 1999]; 1.1 mM for GSH (wild-type enzyme, pH 8.0, 37°C) [Abbott 2002]; 36 mM for GSH (mutant R179A, pH 8.0, 37°C) [Abbott 2002]
KM in Trypanosoma brucei: 0.07 mM for ATP [Lueder 1996]; 0.24 mM for L-Glu [Lueder 1996]; 0.69 mM for L-Cys [Lueder 1996]; 10 mM for L-2-aminobutanoate [Lueder 1996]; 10.4 mM for L-2-aminobutanoate [Lueder 1996]; 0.24 mM for L-glutamate [Griffith 1999]; 0.69 mM for L-cysteine [Griffith 1999]; 0.71 mM for ATP [Griffith 1999]; kinetics for the wild-type and mutant enzymes [Abbott 2002]; 0.071 mM for ATP (wild-type, pH 8.0, 37°C) [Abbott 2002]; 0.11 mM for ATP (mutant R491A, pH 8.0, 37°C) [Abbott 2002]; 0.14 mM for ATP (mutant R179A, pH 8.0, 37°C) [Abbott 2002]; 0.24 mM for L-glutamate (wild-type, pH 8.0, 37°C) [Abbott 2002]; 0.61 mM for L-glutamate (mutant R491A, pH 8.0, 37°C) [Abbott 2002]; 1.2 mM for ATP (mutant R487A, pH 8.0, 37°C) [Abbott 2002]; 1.3 mM for ATP (mutant R474A, pH 8.0, 37°C) [Abbott 2002]; 1.3 mM for L-glutamate (mutant R487A, pH 8.0, 37°C) [Abbott 2002]; 1.6 mM for L-glutamate (mutant R474A, pH 8.0, 37°C) [Abbott 2002]; 1.7 mM for L-glutamate (mutant T323A, pH 8.0, 37°C) [Abbott 2002]; 2.8 mM for ATP (mutant R366A, pH 8.0, 37°C) [Abbott 2002]; 5.2 mM for L-glutamate (mutant R179A, pH 8.0, 37°C) [Abbott 2002]; 7 mM for ATP (mutant T323A, pH 8.0, 37°C) [Abbott 2002]; 7.5 mM for L-alpha-aminobutyrate (mutant T323A, pH 8.0, 37°C) [Abbott 2002]; 10 mM for L-alpha-aminobutyrate (wild-type, pH 8.0, 37°C) [Abbott 2002]; 15 mM for L-alpha-aminobutyrate (mutant R487A, pH 8.0, 37°C) [Abbott 2002]; 20 mM for 4-aminobutyrate (mutant R366A, pH 8.0, 37°C) [Abbott 2002]; 34 mM for L-alpha-aminobutyrate (mutant R366A, pH 8.0, 37°C) [Abbott 2002]; 56 mM for L-alpha-aminobutyrate (mutant R474A, pH 8.0, 37°C) [Abbott 2002]; 130 mM for L-glutamate (mutant R366A, pH 8.0, 37°C) [Abbott 2002]; 150 mM for 4-aminobutyrate (wild-type enzyme, pH 8.0, 37°C) [Abbott 2002]; 380 mM for L-alpha-aminobutyrate (mutant R179A, pH 8.0, 37°C) [Abbott 2002]; kinetics [Brekken 1998, Abbott 2001]; kinetics, wild-type enzyme and mutant C319A [Brekken 1998]; 1.4 mM for ATP (wild-type enzyme and mutant C319A, pH 8.0, 37°C) [Brekken 1998]; 2.6 mM for L-Glu (wild-type enzyme, pH 8.0, 37°C) [Brekken 1998]; 5.4 mM for L-2-aminobutyric acid (wild-type enzyme, pH 8.0, 37°C) [Brekken 1998]; 5.9 mM for L-Glu (mutant C319A, pH 8.0, 37°C) [Brekken 1998]; 6.1 mM for L-2-aminobutyric acid (mutant C319A, pH 8.0, 37°C) [Brekken 1998]; 0.022 mM for ATP (wild-type enzyme, pH 8.0, 37°C, in presence of Mn2+) [Abbott 2001]; 0.071 mM for ATP (wild-type enzyme, pH 8.0, 37°C, in presence of Mg2+) [Abbott 2001]
KM in Trypanosoma brucei: 0.1 mM for ATP (mutant E489A, pH 8.0, 37°C, in presence of Mn2+) [Abbott 2001]; 0.24 mM for L-glutamate (wild-type enzyme, pH 8.0, 37°C, in presence of Mg2+) [Abbott 2001]; 0.32 mM for ATP (mutant E93A, pH 8.0, 37°C, in presence of Mg2+) [Abbott 2001]; 0.89 mM for L-glutamate (mutant E489A, pH 8.0, 37°C, in presence of Mn2+) [Abbott 2001]; 1 mM for L-glutamate (wild-type enzyme, pH 8.0, 37°C, in presence of Mn2+) [Abbott 2001]; 1.1 mM for L-glutamate (mutant E489A, pH 8.0, 37°C, in presence of Mg2+) [Abbott 2001]; 1.1 mM for L-glutamate (mutant Q321A, pH 8.0, 37°C, in presence of Mn2+) [Abbott 2001]; 1.2 mM for ATP (mutant Q321A, pH 8.0, 37°C, in presence of Mn2+) [Abbott 2001]; 1.6 mM for L-glutamate (mutant Q321A, pH 8.0, 37°C, in presence of Mg2+) [Abbott 2001]; 2 mM for ATP (mutant E489A, pH 8.0, 37°C, in presence of Mg2+) [Abbott 2001]; 6 mM for L-alpha-aminobutyrate (wild-type enzyme, pH 8.0, 37°C, in presence of Mn2+) [Abbott 2001]; 9.4 mM for L-alpha-aminobutyrate (mutant E489A, pH 8.0, 37°C, in presence of Mn2+) [Abbott 2001]; 10 mM for L-alpha-aminobutyrate (wild-type enzyme, pH 8.0, 37°C, in presence of Mg2+) [Abbott 2001]; 11 mM for L-glutamate (mutant E93A, pH 8.0, 37°C, in presence of Mg2+) [Abbott 2001]; 14 mM for L-alpha-aminobutyrate (mutant Q321A, pH 8.0, 37°C, in presence of Mn2+) [Abbott 2001]; 15 mM for L-alpha-aminobutyrate (mutant E489A, pH 8.0, 37°C, in presence of Mg2+) [Abbott 2001]; 18 mM for L-alpha-aminobutyrate (mutant Q321A, pH 8.0, 37°C, in presence of Mg2+) [Abbott 2001]; 45 mM for ATP (above, mutant Q321A, pH 8.0, 37°C, in presence of Mg2+) [Abbott 2001]

References:
[Reid 1997] Reid, L.L.; Botta, D.; Lu, Y.; Gallagher, E.P.; Kavanagh, T.J. Molecular cloning and sequencing of the cDNA encoding the catalytic subunit of mouse glutamate-cysteine ligase (1997), Biochim. Biophys. Acta, 1352, 233-237.
[Lueder 1996] Lueder, D.V.; Phillips, M.A. Characterization of Trypanosoma brucei gamma-glutamylcysteine synthetase, an essential enzyme in the biosynthesis of trypanothione (diglutathionylspermidine) (1996), J. Biol. Chem., 271, 17485-17490.
[Griffith 1999] Griffith, O.W.; Mulcahy, R.T. The enzymes of glutathione synthesis: gamma-glutamylcysteine synthetase (1999), Adv. Enzymol. Relat. Areas Mol. Biol., 73, 209-267.
[Abbott 2002] Abbott, J.J.; Ford, J.L.; Phillips, M.A. Substrate binding determinants of Trypanosoma brucei gamma-glutamylcysteine synthetase (2002), Biochemistry, 41, 2741-2750.
[Wild 2000] Wild, A.C.; Mulcahy, R.T. Regulation of gamma-glutamylcysteine synthetase subunit gene expression: insights into transcriptional control of antioxidant defenses (2000), Free Radic. Res., 32, 281-301.
[Brekken 1998] Brekken, D.L.; Phillips, M.A. Trypanosoma brucei gamma-glutamylcysteine synthetase. Characterization of the kinetic mechanism and the role of Cys-319 in cystamine inactivation (1998), J. Biol. Chem., 273, 26317-26322.
[Abbott 2001] Abbott, J.J.; Pei, J.; Ford, J.L.; Qi, Y.; Grishin, V.N.; Pitcher, L.A.; Phillips, M.A.; Grishin, N.V. Structure prediction and active site analysis of the metal binding determinants in gamma-glutamylcysteine synthetase (2001), J. Biol. Chem., 276, 42099-42107.
[Kang 1999] Kang, Y.; Viswanath, V.; Jha, N.; Qiao, X.; Mo, J.Q.; Andersen, J.K. Brain gamma-glutamyl cysteine synthetase (GCS) mRNA expression patterns correlate with regional-specific enzyme activities and glutathione levels (1999), J. Neurosci. Res., 58, 436-441.
[Toroser 2005] Toroser, D.; Sohal, R.S. Kinetic characteristics of native gamma-glutamylcysteine ligase in the aging housefly, Musca domestica L (2005), Biochem. Biophys. Res. Commun., 326, 586-593.
[Botta 2004] Botta, D.; Franklin, C.C.; White, C.C.; Krejsa, C.M.; Dabrowski, M.J.; Pierce, R.H.; Fausto, N.; Kavanagh, T.J. Glutamate-cysteine ligase attenuates TNF-induced mitochondrial injury and apoptosis (2004), Free Radic. Biol. Med., 37, 632-642.
[Chen 2005] Chen, Y.; Shertzer, H.G.; Schneider, S.N.; Nebert, D.W.; Dalton, T.P. Glutamate cysteine ligase catalysis: dependence on ATP and modifier subunit for regulation of tissue glutathione levels (2005), J. Biol. Chem., 280, 33766-33774.
[Diaz 2004] Diaz, D.; Krejsa, C.M.; White, C.C.; Charleston, J.S.; Kavanagh, T.J. Effect of methylmercury on glutamate-cysteine ligase expression in the placenta and yolk sac during mouse development (2004), Reprod. Toxicol., 19, 117-129.
[Yang 2007] Yang, Y.; Chen, Y.; Johansson, E.; Schneider, S.N.; Shertzer, H.G.; Nebert, D.W.; Dalton, T.P. Interaction between the catalytic and modifier subunits of glutamate-cysteine ligase (2007), Biochem. Pharmacol., 74, 372-381.
[Toroser 2006] Toroser, D.; Yarian, C.S.; Orr, W.C.; Sohal, R.S. Mechanisms of gamma-glutamylcysteine ligase regulation (2006), Biochim. Biophys. Acta, 1760, 233-244.
[Botta 2006] Botta, D.; Shi, S.; White, C.C.; Dabrowski, M.J.; Keener, C.L.; Srinouanprachanh, S.L.; Farin, F.M.; Ware, C.B.; Ladiges, W.C.; Pierce, R.H.; Fausto, N.; Kavanagh, T.J. Acetaminophen-induced liver injury is attenuated in male glutamate-cysteine ligase transgenic mice (2006), J. Biol. Chem., 281, 28865-28875.
[Nagashima 2007] Nagashima, R.; Sugiyama, C.; Yoneyama, M.; Kuramoto, N.; Kawada, K.; Ogita, K. Acoustic overstimulation facilitates the expression of glutamate-cysteine ligase catalytic subunit probably through enhanced DNA binding of activator protein-1 and/or NF-kappaB in the murine cochlea (2007), Neurochem. Int., 51, 209-215.
[Bea 2008] Bea, F.; Hudson, F.N.; Neff-Laford, H.; White, C.C.; Kavanagh, T.J.; Kreuzer, J.; Preusch, M.R.; Blessing, E.; Katus, H.A.; Rosenfeld, M.E. Homocysteine stimulates antioxidant response element-mediated expression of glutamate-cysteine ligase in mouse macrophages (2008), Atherosclerosis, 203, 105-111.
[Botta 2008] Botta, D.; White, C.C.; Vliet-Gregg, P.; Mohar, I.; Shi, S.; McGrath, M.B.; McConnachie, L.A.; Kavanagh, T.J. Modulating GSH synthesis using glutamate cysteine ligase transgenic and gene-targeted mice (2008), Drug Metab. Rev., 40, 465-477.
[Wu 2008] Wu, H.; White, C.C.; Isanhart, J.P.; McBride, T.J.; Kavanagh, T.J.; Hooper, M.J. Optimization and application of glutamate cysteine ligase measurement in wildlife species (2008), Ecotoxicol. Environ. Saf., 72, 572-578.
[Franklin 2008] Franklin, C.C.; Backos, D.S.; Mohar, I.; White, C.C.; Forman, H.J.; Kavanagh, T.J. Structure, function, and post-translational regulation of the catalytic and modifier subunits of glutamate cysteine ligase (2008), Mol. Aspects Med., 30, 86-98.
[Kobayashi 2010] Kobayashi, T.; Watanabe, Y.; Saito, Y.; Fujioka, D.; Nakamura, T.; Obata, J.E.; Kitta, Y.; Yano, T.; Kawabata, K.; Watanabe, K.; Mishina, H.; Ito, S.; Kugiyama, K. Mice lacking the glutamate-cysteine ligase modifier subunit are susceptible to myocardial ischaemia-reperfusion injury (2010), Cardiovasc. Res., 85, 785-795.
[Thompson 2009] Thompson, J.A.; White, C.C.; Cox, D.P.; Chan, J.Y.; Kavanagh, T.J.; Fausto, N.; Franklin, C.C. Distinct Nrf1/2-independent mechanisms mediate As 3+-induced glutamate-cysteine ligase subunit gene expression in murine hepatocytes (2009), Free Radic. Biol. Med., 46, 1614-1625.
[Shinohara 2010] Shinohara, M.; Ybanez, M.D.; Win, S.; Than, T.A.; Jain, S.; Gaarde, W.A.; Han, D.; Kaplowitz, N. Silencing glycogen synthase kinase-3beta inhibits acetaminophen hepatotoxicity and attenuates JNK activation and loss of glutamate cysteine ligase and myeloid cell leukemia sequence 1 (2010), J. Biol. Chem., 285, 8244-8255.
[Gao 2010] Gao, S.S.; Choi, B.M.; Chen, X.Y.; Zhu, R.Z.; Kim, Y.; So, H.; Park, R.; Sung, M.; Kim, B.R. Kaempferol suppresses cisplatin-induced apoptosis via inductions of heme oxygenase-1 and glutamate-cysteine ligase catalytic subunit in HEI-OC1 cell (2010), Pharm. Res., 27, 235-245.
[Backos 2010] Backos, D.S.; Brocker, C.N.; Franklin, C.C. Manipulation of cellular GSH biosynthetic capacity via TAT-mediated protein transduction of wild-type or a dominant-negative mutant of glutamate cysteine ligase alters cell sensitivity to oxidant-induced cytotoxicity (2010), Toxicol. Appl. Pharmacol., 243, 35-45.
[Backos 2011] Backos, D.S.; Fritz, K.S.; Roede, J.R.; Petersen, D.R.; Franklin, C.C. Posttranslational modification and regulation of glutamate-cysteine ligase by the alpha,beta-unsaturated aldehyde 4-hydroxy-2-nonenal (2011), Free Radic. Biol. Med., 50, 14-26.
[Sikalidis 2014] Sikalidis, A.K.; Mazor, K.M.; Lee, J.I.; Roman, H.B.; Hirschberger, L.L.; Stipanuk, M.H. Upregulation of capacity for glutathione synthesis in response to amino acid deprivation: regulation of glutamate-cysteine ligase subunits (2014), Amino Acids, 46, 1285-1296.
[Foeller 2013] Foeller, M.; Harris, I.S.; Elia, A.; John, R.; Lang, F.; Kavanagh, T.J.; Mak, T.W. Functional significance of glutamate-cysteine ligase modifier for erythrocyte survival in vitro and in vivo (2013), Cell Death Differ., 20, 1350-1358.
[Akaboshi 2014] Akaboshi, T.; Yamanishi, R. Certain carotenoids enhance the intracellular glutathione level in a murine cultured macrophage cell line by inducing glutamate-cysteine-ligase (2014), Mol. Nutr. Food Res., 58, 1291-1300 .